C1d (MGI:MGI:1927354)
Organism: Mus musculus
Type: Gene Ontology causal activity model

Annotated activities:
- C1d has DNA binding [direct assay: PMID 9469821]
- C1d acts causally upstream of or within negative regulation of DNA-templated transcription [direct assay: PMID 9405624]
- C1d has nuclear receptor binding [direct assay: PMID 9405624]
- C1d has protein binding; input Thrb [physical interaction: PMID 9405624]
- C1d has transcription corepressor activity [direct assay: PMID 9405624]
Other statements:
- C1d (part of transcription repressor complex) [direct assay: PMID 9405624]